Pathway: glycogen biosynthesis
Organism: Francisella tularensis subsp. tularensis (strain WY96-3418)

Class: Glycan biosynthesis

Member: Glycogen synthase, gene glgA (FTW_1657), UniProt A4IZJ9, EC 2.4.1.21
  [(1->4)-alpha-D-glucosyl](n) + ADP-alpha-D-glucose = [(1->4)-alpha-D-glucosyl](n+1) + ADP + H(+) [RHEA:18189]
  Evidence for the pathway: by sequence model
Member: 1,4-alpha-glucan branching enzyme GlgB, gene glgB (FTW_1660), UniProt A4IZK2, EC 2.4.1.18
  Transfers a segment of a (1->4)-alpha-D-glucan chain to a primary hydroxy group in a similar glucan chain.
  Function: Catalyzes the formation of the alpha-1,6-glucosidic linkages in glycogen by scission of a 1,4-alpha-linked oligosaccharide from growing alpha-1,4-glucan chains and the subsequent attachment of the oligosaccharide to the alpha-1,6 position.
  Evidence for the pathway: by sequence model
Member: Glucose-1-phosphate adenylyltransferase, gene glgC (FTW_1658), UniProt A4IZK0, EC 2.7.7.27
  alpha-D-glucose 1-phosphate + ATP + H(+) = ADP-alpha-D-glucose + diphosphate [RHEA:12120]
  Function: Involved in the biosynthesis of ADP-glucose, a building block required for the elongation reactions to produce glycogen. Catalyzes the reaction between ATP and alpha-D-glucose 1-phosphate (G1P) to produce pyrophosphate and ADP-Glc.
  Evidence for the pathway: by sequence model
